microRNA: hsa-miR-135a-3p
Species: Homo sapiens
Database: DIANA-TarBase

Experimentally supported targets (30):
ADNP ARRDC3 BLOC1S6 CEBPZ CTDSP1 CTNNA1 DDAH1 FBXO38 FNDC3B FOSL1 GCN1 GRINA HIPK3 HLA-A MAP1B MAP3K2 MTCL2 PBRM1 PDE4DIP PRNP PRRC2C SLC4A7 SMNDC1 SYF2 THRAP3
TMEM167A TNRC6A WDR7 ZNF24 ZNF267
